Caption: Elucidation of the PHB synthesis pathway and the expression of key genes in Gordonia terrae S-LD. Schematic representation of the PHB synthesis pathway in Gordonia terrae S-LD, alongside a quantitative expression analysis of pivotal genes involved in this metabolic process. There are three main modules: the oil degradation module (yellow), the beta-oxidation module (orange), and the synthesis module (green)
Paper: Newly isolated halotolerant Gordonia terrae S-LD serves as a microbial cell factory for the bioconversion of used soybean oil into polyhydroxybutyrate. Song Xu, et al. Biotechnol Biofuels Bioprod. 2025;18(NA). PMC11806602, F6
Pathway figure: Elucidation of the PHB synthesis pathway and the expression of key genes in Gordonia terrae S-LD
